Curated chemical-gene interactions, Comparative Toxicogenomics Database
Organism: Homo sapiens

Interactions in context:
- Estradiol affects the reaction [the compound affects the activity of ESR1 protein] (PMID 16965913)
- Estradiol affects the reaction [the compound affects the activity of ESR2 protein] (PMID 16965913)

Compound: O-desmethylangolensin (MeSH C050052)
